Teleost NOD-like receptors and their downstream signaling pathways: A brief review
Teleost NOD-like receptors and their downstream signaling pathways: A brief review. Bhawna Chuphal, et al. Fish Shellfish Immunol Rep. 2022 Dec;3:100056. PMC9680067, F6

Signaling pathways of inflammasome forming NLRs. PAMPs interact with inflammasome forming NLRs (NAIP-NLRC4, NLRP1, NLRP3) as well as non-inflammasome forming NLRs such as NLRP6 which then activates procaspase-1 leading to inflammatory response. In non-canonical pathway, NAIP-NLRC4 interact with caspase-8 whereas NLRP6 and NLRP12 interact with caspase-4,5,11 to induce pyroptosis. In addition, in teleost, NLRP3rel has also been shown to follow similar inflammasome signaling pathways (denoted in red lines). (LTA- lipoteichoic acid, ATP- adenosine triphosphate, S. aureus- Staphylococcus aureus NAIP- neuronal apoptosis inhibitory protein, ASC- apoptosis-associated speck-like protein containing a CARD).

Text mining of the figure suggests these Homo sapiens genes: NLRP1, NLRP3, LTA, NLRP6, NLRP12, IL1B, IL18
